# Phosphopantothenoylcysteine decarboxylase subunit VHS3 (VHS3, YOR054C, UniProt Q08438); also called Viable in a HAL3 SIT4 background protein 3

Organism: Saccharomyces cerevisiae S288C
General function: coenzyme A biosynthetic process
Specific function: Component of the phosphopantothenoylcysteine decarboxylase (PPCDC) involved in the coenzyme A synthesis. Acts as an inhibitory subunit of protein phosphatase PPZ1, which is involved in many cellular processes such as G1-S transition or salt tolerance.

## Pathways
beta-Alanine metabolism (PW002381); beta-Alanine metabolism (ec00410)

## Reactions
4-Phosphopantothenoylcysteine + hydron => Carbon dioxide + 4'-phosphopantetheine

## Metabolites
4-Phosphopantothenoylcysteine; hydron; Carbon dioxide; 4'-phosphopantetheine

## Gene Ontology
Function: cellular monovalent inorganic cation homeostasis; cell cycle; CoA-synthesizing protein complex; phosphopantothenoylcysteine decarboxylase complex; phosphopantothenoylcysteine decarboxylase activity; protein phosphatase inhibitor activity; coenzyme A biosynthetic process